A pathway in Mus musculus.

Steps of the pathway (the order is not curated; it follows the arrows of the diagram):
1. Fatty acid leads to Triglycerides + Phospholipid (promoted by Dgat1)
2. Fatty acid leads to Cholesterol ester
3. Cholesterol ester leads to Group object (Apoc3, Apoc2, Apoc1, Apoe) (promoted by Mttp)
4. Statin inhibits Hmgcr
5. Acetyl-CoA leads to Cholesterol (promoted by Hmgcr)
6. Cholesterol leads to Cholic acid (promoted by Cyp7a1)
7. Cholesterol leads to Cholesterol ester (promoted by Soat1)
8. LDL -- Scarb1
9. LDL -- Ldlr
10. LDL leads to IDL (promoted by Lipc)
11. Scarb1 leads to Cholesterol
12. Ldlr leads to Cholesterol
13. IDL -- Lrp1
14. IDL <-> HDL (promoted by Cetp)
15. Lrp1 leads to Cholesterol
16. VLDL leads to IDL (promoted by Lpl)
17. VLDL <-> HDL
18. Apoa4 leads to HDL (with Apoa1; promoted by Pltp)
19. Abca1 leads to HDL (promoted by Lcat)
20. Abca1 -- Cholesterol [nucleus]

Gene products (20): Lrp1, Apoc3, Apoc2, Lipc, Cetp, Apoa4, Dgat1, Lpl, Scarb1, Pltp, Ldlr, Abca1, Cyp7a1, Hmgcr, Apoa1, Soat1, Lcat, Mttp, Apoc1, Apoe

Small molecules: Triglycerides (CHEBI:17855), Phospholipid (CHEBI:16247), Fatty acid (CHEBI:35366), Cholesterol ester (CHEBI:17002), Cholesterol (HMDB0000067), Statin (CHEBI:87631), Cholic acid (HMDB0000619), Acetyl-CoA (HMDB0001206)

This is the pathway: Statin pathway
Organism: Mus musculus. WikiPathways WP1.
Classified as: hepatocyte; cardiovascular system disease; statin drug pathway; hypercholesterolemia pathway

Statins inhibit endogenous cholesterol production by competitive inhibition of HMG-CoA reductase (HMGCR), the enzyme that catalyzes conversion of HMG-CoA to mevalonate, an early rate-limiting step in cholesterol synthesis. This pathway delineates genes involved in statin pharmacogenomics, including genes involved in mediating the effects of statins on plasma lipoprotein metabolism. 

Sources: PharmGKB and Wikipedia.

Diagram labels: Cell membrane; Liver cell; Plasma; Tissue
References:
- Chen H et al. (2000) Direct effects of statins on cells primarily involved in atherosclerosis. Hypertens Res. PMID 10770267